Relations of Homo sapiens DPH3 in Comparative Toxicogenomics Database, through Pathway Commons

DPH3 is affected by Copper [PMID 20971185, 24690739]; aristolochic acid A [PMID 33212167]; copper(II) sulfate [PMID 19549813]; cyclosporin A [PMID 20106945]; dicrotophos [PMID 28302478]; disodium selenite [PMID 18175754]; disulfiram [PMID 24690739]; menadione [PMID 20044591]; perfluorononanoic acid [PMID 25812627]; perfluorooctane-1-sulfonic acid [PMID 25812627]; quercetin [PMID 21632981]; sunitinib [PMID 31533062]; testosterone [PMID 33359661]; valproic acid [PMID 23179753, 25979313, 29154799]; vorinostat [PMID 27188386].